Reaction class: S1a-S3a:*-S4a:S4a-S4a
KEGG reaction class RC00625 (atom-type changes at the reaction centre, the different atoms and the matched atoms)

Substrate-product pairs
* Thiosulfate / Trithionate

Reactions
* Trithionate + H2O <=> Thiosulfate + Sulfate (R01930)

Pathways
* Sulfur metabolism (rn00920)
* Metabolic pathways (rn01100)
* Microbial metabolism in diverse environments (rn01120)
